Reaction: O2 + 2-Oxoglutarate + Gibberellin A24 <-> CO2 + Succinate + Gibberellin A36 (SABIO-RK)